MNXR188235: Hydroxymethylpyrimidine kinase (ATP)

Reaction: 4-amino-2-methyl-5-(phosphooxymethyl)pyrimidine + H(+) + ADP = 4-amino-5-hydroxymethyl-2-methylpyrimidine + ATP
Mass and charge balanced.
Compounds:
- 4-amino-2-methyl-5-(phosphooxymethyl)pyrimidine (MNXM1104391; chebi:58354), C6H8N3O4P, charge -2, SMILES CC1=NC(N)=C(COP(=O)([O-])[O-])C=N1
- H(+) (MNXM1; mnx:PROTON), H, charge 1, SMILES [H+]
- ADP (MNXM40333; chebi:456216), C10H12N5O10P2, charge -3, SMILES NC1=NC=NC2=C1N=CN2[C@@H]1O[C@H](COP(=O)([O-])OP(=O)([O-])[O-])[C@@H](O)[C@H]1O
- 4-amino-5-hydroxymethyl-2-methylpyrimidine (MNXM1104899; chebi:16892), C6H9N3O, charge 0, SMILES CC1=NC(N)=C(CO)C=N1
- ATP (MNXM3; chebi:30616), C10H12N5O13P3, charge -4, SMILES NC1=NC=NC2=C1N=CN2[C@@H]1O[C@H](COP(=O)([O-])OP(=O)([O-])OP(=O)([O-])[O-])[C@@H](O)[C@H]1O
EC numbers: 2.7.1.49 (hydroxymethylpyrimidine kinase)

The same reaction in each source database:
- BiGG HMPK1 (Hydroxymethylpyrimidine kinase (ATP)): 4-Amino-2-methyl-5-phosphomethylpyrimidine + ADP C10H12N5O10P2 + H+ = 4-Amino-5-hydroxymethyl-2-methylpyrimidine + ATP C10H12N5O13P3
- BiGG HMPK1_1 (Hydroxymethylpyrimidine kinase (ATP)): 4-Amino-2-methyl-5-phosphomethylpyrimidine + ADP C10H12N5O10P2 = 4-Amino-5-hydroxymethyl-2-methylpyrimidine + ATP C10H12N5O13P3
- BiGG HMPK_h (Thiaminase): ADP C10H12N5O10P2 + H+ + 4-Amino-2-methyl-5-phosphomethylpyrimidine = ATP C10H12N5O13P3 + 4-Amino-5-hydroxymethyl-2-methylpyrimidine
- KEGG R03471 (ATP:4-amino-5-hydroxymethyl-2-methylpyrimidine 5-phosphotransferase): ATP + 4-Amino-5-hydroxymethyl-2-methylpyrimidine <=> ADP + 4-Amino-2-methyl-5-(phosphooxymethyl)pyrimidine
- MetaCyc OHMETPYRKIN-RXN: ATP + 4-amino-2-methyl-5-pyrimidinemethanol => H+ + ADP + 4-amino-2-methyl-5-(phosphooxymethyl)pyrimidine
- Rhea 23096: 4-amino-5-hydroxymethyl-2-methylpyrimidine + ATP = 4-amino-2-methyl-5-(phosphooxymethyl)pyrimidine + ADP + H(+)
- SABIO-RK 3265: ATP + 4-Amino-5-hydroxymethyl-2-methylpyrimidine = ADP + 4-Amino-2-methyl-5-phosphomethylpyrimidine
- ModelSEED rxn02484 (ATP:4-amino-5-hydroxymethyl-2-methylpyrimidine 5-phosphotransferase; R03471; hydroxymethylpyrimidine kinase; hydroxymethylpyrimidine kinase (ATP); hydroxymethylpyrimidine kinase (phosphorylating)): ATP + Toxopyrimidine = ADP + H+ + 4-Amino-5-phosphomethyl-2-methylpyrimidine
- ModelSEED rxn28046 (hydroxymethylpyrimidine kinase (phosphorylating); ATP:4-amino-5-hydroxymethyl-2-methylpyrimidine 5-phosphotransferase; OHMETPYRKIN-RXN.d; hydroxymethylpyrimidine kinase; hydroxymethylpyrimidine kinase (ATP)): ATP + Toxopyrimidine = ADP + H+ + 4-Amino-5-phosphomethyl-2-methylpyrimidine
